ssc-miR-124a
Sus scrofa, miRTarBase

Content: experimentally tested microRNA to target interactions; genes are those of the organism named

Repressed targets with strong evidence (1):
- DNM2 (dynamin 2): Luciferase reporter assay, qRT-PCR, Western blot; PMID 27329300
